Reaction: cis-3-hydroxytetradec-4-enoyl-acp (MNXM10991) = trans,cis-tetradec-2,4-enoyl-acp (MNXM13057) + H2O (WATER)
Not balanced or not checked.

The same reaction in each source database:
- ModelSEED: cis-3-hydroxytetradec-4-enoyl-acp = H2O + trans,cis-tetradec-2,4-enoyl-acp

Names: 3hydroxyacyl-acp dehydratase (c14:1(c5)); C14:1(C5)-3HYDROXYACP-DEHYDRATASE-RXN

Source identifiers: ModelSEED rxn12312
MetaNetX MNXR136889
